The coupling between SerA and D2HGDH makes the robust interconversion between d-2-HG and 2-KG (green dotted box) to overcome the thermodynamic barrier of d-3-PG dehydrogenation and facilitate the biosynthetic process of l-serine (purple pathway)
Coupling between d-3-phosphoglycerate dehydrogenase and d-2-hydroxyglutarate dehydrogenase drives bacterial l-serine synthesis. Wen Zhang, et al. Proc Natl Acad Sci U S A. 2017 Sep 5;114(36):E7574-E7582. PMC5594638, F1

The coupling between SerA and D2HGDH makes the robust interconversion between d-2-HG and 2-KG (green dotted box) to overcome the thermodynamic barrier of d-3-PG dehydrogenation and facilitate the biosynthetic process of l-serine (purple pathway). The coupling establishes a linkage among the intermediates of glycolysis (d-3-PG), TCA cycle (2-KG), and l-serine biosynthesis. The black dotted box indicates the already known straightforward connections between the intermediates of glycolysis (PEP and pyruvate) and TCA cycle (OAA). OAA, oxaloacetate; PEP, phosphoenolpyruvate; 3-PHP, 3-phosphohydroxypyruvate.
